lgt, phosphatidylglycerol-prolipoprotein diacylglyceryl transferase (Escherichia coli K-12)

Lipid-related gene in the LIPID MAPS Proteome Database (LMP007599). Gene ID 947303. UniProt P60955.

Synonyms: ECK2824; JW2796; umpA
Summary: Sequence analysis, mutation, and expression studies show that lgt and the gene immediately downstream, thyA, form an operon . [More information is available at EcoCyc: EG12128].
Disruption Phenotype: Mutants are defective in diacylglyceryl modification of prolipoprotein. {ECO:0000269 PubMed:22287519, ECO:0000269 PubMed:7896715}.
Function: Transfers the N-acyl diglyceride group on what will become the N-terminal cysteine of membrane lipoproteins. {ECO:0000269 PubMed:8051048}.
Pathway: Protein modification; lipoprotein biosynthesis (diacylglyceryl transfer). {ECO:0000269 PubMed:7896715, ECO:0000269 PubMed:8051048}.
Similarity: Belongs to the Lgt family. {ECO:0000305}.
Subcellular Location: Cell inner membrane {ECO:0000269 PubMed:15919996, ECO:0000269 PubMed:22287519}; Multi- pass membrane protein {ECO:0000269 PubMed:22287519}.
GO function: phosphatidylglycerol-prolipoprotein diacylglyceryl transferase activity (IDA)
GO process: lipoprotein biosynthetic process (IDA); protein lipoylation (IEA)
GO component: integral component of membrane (IDA); integral component of plasma membrane (IDA)
Domains: Prolipoprot_diAcglycer_Trfase